Organism: Bacillus halodurans C-125
Source: RegPrecise 3
Regulator type: Transcription factor
Regulation mode: repressor (activator)
Size: 3 genes in 2 operons
Method: comparative genomics reconstruction; positions are relative to the first gene's start codon

Regulated operons:
Operon mntB-mntD
  Site: AAAGTTTACTTAGGGAAACTTT at -180 (score 6.2)
  mntB (BH1389): Manganese ABC transporter (ATP-binding protein)
  mntD (BH1390): Manganese ABC transporter (permease)
Operon mntA
  Site: TGTTTTGCCTTGGGGAAACTTT at -54 (score 5.5)
  mntA (BH0516): Manganase ABC transporter (binding protein)

Regulon: MntR regulon
Biological process: Manganese homeostasis
Effector: Manganese ion, (Mn2+)
Regulator family: DtxR
Regulator locus tag: BH2807
Regulog: MntR - Bacillales
